(Gal)2(GlcNAc)1(S)1 (cpd21662) in ModelSEED biochemistry

KEGG G08421

Formed in:
- H2O + (Gal)2(GlcNAc)2(S)1 <=> N-Acetyl-D-chondrosamine + (Gal)2(GlcNAc)1(S)1 (rxn31533)
- H2O + (Gal)2(GlcNAc)2(S)2 <=> N-Acetyl-D-chondrosamine + (Gal)2(GlcNAc)1(S)1 (rxn31534)